Automatic matches of the figure's words to Homo sapiens gene names (unchecked): CD80, CD86, CCL18, NPS, ARG1, CD163, CD209

Paper: PMC12376647
Pathway figure: A screening test platform to predict the effects of different treatments on macrophage polarization and inflammation in vitro
